Biotin metabolism
Source: KEGG, through Pathway Commons. Organism: Saccharomyces cerevisiae.
Linked maps: Lysine degradation; Tropane, piperidine and pyridine alkaloid biosynthesis
The pairs below are inferred automatically from reactions and complexes. Any citations are for those, not for the pair itself.

Network:
Each of 8-Amino-7-oxononanoate, S-adenosyl-L-methionine is used to produce 7,8-Diaminononanoate, S-adenosyl-4-methylthio-2-oxobutanoic acid.
biotin is used to produce biotinyl-5'-AMP.
adenosine 5'-monophosphate is used to produce Apo-[carboxylase], biotinyl-5'-AMP.
Each of 7,8-Diaminononanoate, S-adenosyl-4-methylthio-2-oxobutanoic acid is used to produce 8-Amino-7-oxononanoate, S-adenosyl-L-methionine.
Apo-[carboxylase] is used to produce adenosine 5'-monophosphate.
biotinyl-5'-AMP is used to produce ATP, adenosine 5'-monophosphate, biotin.
8-Amino-7-oxononanoate reacts with S-adenosyl-L-methionine.
S-adenosyl-L-methionine reacts with 8-Amino-7-oxononanoate.
7,8-Diaminononanoate reacts with S-adenosyl-4-methylthio-2-oxobutanoic acid.
Each of Apo-[carboxylase], diphosphoric acid reacts with biotinyl-5'-AMP.

Genes (0): 
Small molecules (10): 7,8-Diaminononanoate; 8-Amino-7-oxononanoate; ATP; Apo-[carboxylase]; S-adenosyl-4-methylthio-2-oxobutanoic acid; S-adenosyl-L-methionine; adenosine 5'-monophosphate; biotin; biotinyl-5'-AMP; diphosphoric acid